Reaction: ATP:1,6-anhydro-N-acetylmuramate 6-phosphotransferase
KEGG reaction R09640

[Equation]
ATP + 1,6-Anhydro-N-acetyl-beta-muramate + H2O <=> ADP + N-Acetyl-beta-muramate 6-phosphate

[Compounds]
* H2O (C00001, H2O)
* ATP (C00002, C10H16N5O13P3)
* ADP (C00008, C10H15N5O10P2)
* 1,6-Anhydro-N-acetyl-beta-muramate (C19769, C11H17NO7)
* N-Acetyl-beta-muramate 6-phosphate (C19770, C11H20NO11P)

[Substrate-product pairs]
* ATP / ADP (RC00002)
* 1,6-Anhydro-N-acetyl-beta-muramate / N-Acetyl-beta-muramate 6-phosphate (RC02593)

[Enzymes]
* anhydro-N-acetylmuramic acid kinase (EC 2.7.1.170)

[Orthologs]
* anhydro-N-acetylmuramic acid kinase (anmK, K09001): E. coli anmK
